A compound

Properties:
* Formula: C40H60
* Exact mass: 540.4695
* Mol weight: 540.90

Reactions:
* 15-cis-Phytoene + 2 Plastoquinone <=> this compound + 2 Plastoquinol (R09652, EC 1.3.5.5)
* 15,9'-dicis-Phytofluene + Plastoquinone <=> this compound + Plastoquinol (R09654, EC 1.3.5.5)
* this compound <=> 9,9'-dicis-zeta-Carotene (R09655, EC 5.2.1.12)

Pathways:
* Carotenoid biosynthesis (map00906)
* Metabolic pathways (map01100)
* Biosynthesis of secondary metabolites (map01110)

Modules:
* Lycopene biosynthesis, geranylgeranyl-PP => lycopene (M00097)

Classification:
* Lipids > PR  Prenol lipids > PR01 Isoprenoids > PR0107 C40 isoprenoids (tetraterpenes)

This compound is 9,15,9'-tricis-zeta-Carotene.
KEGG compound C19764

Cross-references:
* PubChem: 135626231
* LIPIDMAPS: LMPR01070296
